Class: protein

Members:
1. fatty acid binding protein 1: FABP1 (fatty acid binding protein 1)
2. fatty acid binding protein 2: FABP2 (fatty acid binding protein 2)
3. fatty acid binding protein 3: FABP3 (fatty acid binding protein 3)
4. fatty acid binding protein 4: FABP4 (fatty acid binding protein 4)
5. fatty acid binding protein 5: FABP5 (fatty acid binding protein 5)
6. fatty acid binding protein 6: FABP6 (fatty acid binding protein 6)
7. fatty acid binding protein 7: FABP7 (fatty acid binding protein 7)
8. peripheral myelin protein 2: PMP2 (peripheral myelin protein 2)
9. fatty acid binding protein 9: FABP9 (fatty acid binding protein 9)
10. fatty acid binding protein 12: FABP12 (fatty acid binding protein 12)
11. retinol binding protein 1: RBP1 (retinol binding protein 1)
12. retinol binding protein 2: RBP2 (retinol binding protein 2)
13. retinol binding protein 3: RBP3 (retinol binding protein 3)
14. retinol binding protein 4: RBP4 (retinol binding protein 4)
15. retinol binding protein 5: RBP5 (retinol binding protein 5)
16. retinol binding protein 7: RBP7 (retinol binding protein 7)
17. retinaldehyde binding protein 1: RLBP1 (retinaldehyde binding protein 1)
18. cellular retinoic acid binding protein 1: CRABP1 (cellular retinoic acid binding protein 1)
19. cellular retinoic acid binding protein 2: CRABP2 (cellular retinoic acid binding protein 2)

Target family: Fatty acid-binding proteins